A human gene variant entry

Variations:
  mutations; OmimVar: 606879

Networks:
  Glycine, serine and arginine metabolism (nt06033)

Diseases:
  3-Phosphoglycerate dehydrogenase (3-PGDH) deficiency (H01079)
  Neu-Laxova syndrome (H02117)

This variant is PHGDH deficiency.
KEGG variant 26227v1, Homo sapiens
Type: Loss of function
Gene: PHGDH  D-3-phosphoglycerate dehydrogenase

References:
  Tabatabaie L et al. Novel mutations in 3-phosphoglycerate dehydrogenase (PHGDH) are distributed throughout the protein and result in altered enzyme kinetics. Hum Mutat 30:749-56 (2009) PMID:19235232
